New Insights into Bile Acids Related Signaling Pathways in the Onset of Colorectal Cancer
New Insights into Bile Acids Related Signaling Pathways in the Onset of Colorectal Cancer. Cristiana Caliceti, et al. Nutrients. 2022 Jul;14(14):2964. PMC9317521, F3

Schematic representation of pathways involved in BAs synthesis and metabolism. BAs synthesis takes place from cholesterol in the liver or extrahepatic tissues (i.e., macrophages), through the classical and the alternative pathway, respectively. Cytochromes CYP7A1, CYP27A1, and CYP8B1 are involved in the classical pathway, while cytochromes CYP27A1 and CYP7B1 are in the alternative pathway. Both pathways lead to the production of the primary BA, chenodeoxycholic (CDCA), while cholic acid (CA) is just synthesized in the hepatic classical pathway. Of the 2 major biosynthetic pathways, the classical (CYP7A1) pathway is more important in adult humans in a quantitative point of view. Primary BAs neo-synthesized are conjugated with glycine or taurine CA and CDCA are conjugated with glycine or taurine by bile acid–CoA synthase (BACS) and bile acid–CoA- amino acid N-acetyltransferase (BAAT) to produce the GCA, TCA, GCDCA, TCDCA and stored in the gallbladder. In presence of CCK, they are released into bile in the duodenum where they participate in the digestion of fats. In the ileum, under the action of intestinal bacteria, BAs are deconjugated and converted into secondary BAs deoxycholic acid (DCA) and lithocholic (LCA). In the colon, most unconjugated BAs are reabsorbed and transported to the liver by the portal vein, to participate in a new round of digestion (enterohepatic circulation). Excess of BAs is eliminated by the feces. The figure is original and created with BioRender.com.

Text mining of the figure suggests these Homo sapiens genes: CYP7A1, CYP8B1, CYP27A1, BAS, CYP7B1
Text mining of the figure suggests these Mus musculus genes: Cyp7a1, Cyp8b1, Cyp27a1, Bas, Cyp7b1
